# C8x-C8y:*-C1d:C8x+C8y-C8x+C8y
KEGG reaction class RC03141 (atom-type changes at the reaction centre, the different atoms and the matched atoms)

[Substrate-product pairs]
  Paspalinine / Aflatrem

[Reactions]
  Paspalinine + Dimethylallyl diphosphate <=> Aflatrem + Diphosphate (R10365)
